KLC2: innate immunity interactions
Curated in InnateDB. Organism: Homo sapiens.

APP interacts with KLC2 (physical association). protein array, PMID 21832049
EZH2 interacts with KLC2 (physical association). anti bait coimmunoprecipitation, epithelial cell, prostate gland, PMID 24457600; affinity chromatography technology, PMID 24457600
KLC2 interacts with Stat3 (physical association). pull down, epithelial cell, embryonic kidney cell line, PMID 24013128